Organism: Buchnera aphidicola subsp. Acyrthosiphon pisum (strain Tuc7)

Sub-pathway: carbamoyl phosphate from L-arginine
Step 2 of 2: Ornithine carbamoyltransferase, gene arcB (BUAPTUC7_362), UniProt B8D7Q5, EC 2.1.3.3
  carbamoyl phosphate + L-ornithine = L-citrulline + phosphate + H(+) [RHEA:19513]
  Location: Cytoplasm
  Function: Reversibly catalyzes the transfer of the carbamoyl group from carbamoyl phosphate (CP) to the N(epsilon) atom of ornithine (ORN) to produce L-citrulline.
  Evidence for the pathway: by sequence model

Pathway: L-arginine degradation via ADI pathway (amino-acid degradation) in Buchnera aphidicola subsp. Acyrthosiphon pisum (strain Tuc7).
